Regulog: SMb21598 - Rhizobiales
Species: Rhizobiales
Database: RegPrecise 3
Biological process: Sugar utilization
Regulator family: LacI
Regulator type: Transcription factor
Genomes: Mesorhizobium loti MAFF303099 (3 genes); Rhizobium sp. NGR234 (7 genes); Agrobacterium tumefaciens str. C58 (Cereon) (7 genes); Rhizobium leguminosarum bv. viciae 3841 (7 genes); Sinorhizobium meliloti 1021 (7 genes); Rhizobium etli CFN 42 (7 genes)
Most common sites: CTCCGTAAACGTTTACGACT, AGTCGTAAACGTTTACGGAG, CGCCGTAAACGTTTTCCGTA, TTCCGTAAACGTTTACGAGA, TCTCGTAAACGTTTACGGAA, TTCCGTAAACGTTTACGGAC

Regulated gene orthologs, most conserved first:
- SMb21598 (Transcriptional regulator for sugar utilization, LacI family): 6 of 6 genomes (mlr1512, NGR_b15600, Atu4364, pRL90240, SMb21598, RHE_PB00118)
- COG0673 (Predicted dehydrogenases and related proteins): 6 of 6 genomes (mll1511, NGR_b15590, Atu4363, pRL90239, SMb21597, RHE_PB00117)
- COG1082 (Sugar phosphate isomerases/epimerases): 6 of 6 genomes (mll1509, NGR_b15580, Atu4362, pRL90238, SMb21596, RHE_PB00116)
- SMb21595 (Sugar ABC transporter, periplasmic sugar-binding protein): 5 of 6 genomes (NGR_b15570, Atu4361, pRL90237, SMb21595, RHE_PB00115)
- SMb21594 (Sugar ABC transporter, membrane spanning protein): 5 of 6 genomes (NGR_b15560, Atu4360, pRL90235, SMb21594, RHE_PB00114)
- SMb21593 (Sugar ABC transporter, inner membrane protein): 5 of 6 genomes (NGR_b15550, Atu4359, pRL90234, SMb21593, RHE_PB00113)
- SMb21592 (Sugar ABC transporter, ATP-binding protein): 5 of 6 genomes (NGR_b15540, Atu4358, pRL90233, SMb21592, RHE_PB00112)
